a 5'-triphospho-AACA-[mRNA] (cpd49018) in ModelSEED biochemistry

formula C39H44N18O34P7R, charge -8; SMILES *P(=O)([O-])O[C@H]1[C@@H](O)[C@H](n2cnc3c(N)ncnc32)O[C@@H]1COP(=O)([O-])O[C@H]1[C@@H](O)[C@H](n2ccc(N)nc2=O)O[C@@H]1COP(=O)([O-])O[C@H]1[C@@H](O)[C@H](n2cnc3c(N)ncnc32)O[C@@H]1COP(=O)([O-])O[C@H]1[C@@H](O)[C@H](n2cnc3c(N)ncnc32)O[C@@H]1COP(=O)([O-])OP(=O)([O-])OP(=O)([O-])[O-]

MetaCyc pppAACA-mRNAs

Consumed in:
- GDP + H+ + a 5'-triphospho-AACA-[mRNA] <=> PPi (rxn58271)
- H+ + Protein-Histidines + a 5'-triphospho-AACA-[mRNA] <=> H2O (rxn59672)